Histidine
Gallus gallus, Comparative Toxicogenomics Database, MeSH D006639

Effects on cell and tissue processes:
- [[Cadmium Chloride results in increased abundance of Cadmium] which affects amino acid metabolic process] which results in decreased abundance of Histidine, in Ovum (PMID 36435000)
